Estradiol regulation in porto-sinusoidal vascular disease
Homo sapiens pathway, WikiPathways WP5235
Classified as: endothelial cell; disease pathway; portal hypertension; vascular associated smooth muscle cell; hypertension pathway; vascular disease

Porto-sinusoidal vascular disease (PSVD) is a rare disease (Schouten et al., 2015), affecting less than 1 in 2000 citizens (European standard) (Griffon et al., 2016). It is characterized by signs of presinusoidal portal hypertension without cirrhosis, where the cause of the hypertension is unknown (Lee et al., 2016; Schouten et al., 2011). Based on that what is known about the etiology of PSVD, its development can be categorized into five groups: immunological disorders, chronic infections, exposure to medications or toxins, prothrombic conditions, and genetic predisposition (Schouten et al., 2015). In practice, the disease has multiple contributing factors (Siramolpiwat et al., 2016). 

This pathway describes a mutation in the KCNN3 gene that is hypothesized to result in genetic predisposition to PSVD (Koot et al., 2016). PSVD has also been referred as idiopathic non-cirrhotic portal hypertension (INCPH), hepatoportal sclerosis, incomplete septal cirrhosis, obliterative portal venopathy, partial nodular transformation, non-cirrhotic portal fibrosis, nodular regenerative hyperplasia (NRH), and idiopathic portal hypertension (Schouten et al., 2015; Siramolpiwat et al., 2016; Besmond et al., 2017).

Interactions:
- Estradiol [nucleus] stimulates ESR1 [nucleus]
- ESR1 [nucleus] stimulates SP1 [nucleus]
- KCNN3 [nucleus] drives transcription or translation of SK3 (KCNN3)
- K⁺ -> K+
- K+ -> Endothelial hyperpolarization (dashed line)
- Endothelial hyperpolarization -> Endothelial derived hyperpolarization (EDH) of vascular smooth muscle cells (dashed line)
- Endothelial derived hyperpolarization (EDH) of vascular smooth muscle cells -> Vascular dilation (dashed line)
- Vascular dilation -> Lower blood pressure (dashed line)
- Ca²⁺ stimulates CALM1
- CALM1 stimulates SK3 (KCNN3)
- Apamin -| SK3 (KCNN3)

Genes and proteins (5): KCNN3, ESR1, SP1, SP3, CALM1

Metabolites: Ca²⁺, Apamin, Estradiol, K⁺, K+

Diagram labels: Vascular endothelial cell (e.g. in resistance artery); Nucleus; Vascular smooth muscle cell (e.g. in resistance artery)
Notes on components:
- KCNN3: A single nucleotide substitution (SNP) c.1348G>C in the KCNN3 gene was found in a father with INCPH and three of his children that were tested with Sanger- and whole-exome sequencing. These three children had developed signs of INCPH in the first ten years of their lives. A full sister of one of the girls had no complaints and did not participate in the examinations. Ultrasound and liver tests of the paternal grandparents showed no abnormalities of the liver. (Koot et al. 2015) KCNN genes are expressed in neurons, epithelium, endothelium of the vasculature, and several types of smooth muscle. The SK3 channel, which is a gene product of the KCNN3 gene, is involved in vascular tone- and blood pressure regulation. Calcium-induced activation of the SK3 channel will cause hyperpolarization of endothelial cells, resulting in hyperpolarization of the adjacent muscle cell, which is also known as an endothelium-derived hyperpolarizing factor (EDHF). This hyperpolarization of the muscle cells will then result in dilation in resistance arteries (Ledoux et al. 2006; Kohler et al. 2010). The level of SK3 channel expression in endothelial cells was found to be important for vascular tone and blood pressure in mice. (Taylor et al. 2003) Gene transcription: Two binding sites for the SP1 and SP3 transcription factors are present in the promotor region of the KCNN3 gene in mice. SP1 and SP3 compete to regulate the expression of the KCNN3 gene, influenced by the environment of the promotors. SP1 activates the expression of the gene, and SP3 inhibits the expression of the gene (Pierce et al., 2010; Xiong et al., 2020) . It was found that ERα stimulates the transcription KCNN3 through these transcription factors (Jacobson et al., 2003).
- Apamin: The SK3 channel is apamin sensitive. The peptide toxin apamin, present in bee venom, blocks the SK3 channels, reducing hyperpolarization of the cells (Morikawa, 2010; Weisbrod, 2020)
- SK3 (KCNN3): Also referred to as: Small-conductance Ca2+- activated K+ (SK) channel Small conductance calcium-activated potassium channel protein 3 SK3 channel SKCa 3 KCa channel About: The SK3 channel is important for afterhyperpolarization following an action potential. One channel is made from four monomers which all contain six transmembrane segments, connected via a single pore loop. The N-termini and the C-termini are both located at the intracellular side of the membrane. A calmodulin molecule is located at the C-termini of the SK3 channel via a CaM-binding domain. Calmodulin will activate the SK3 channel upon binding of Ca²⁺. SK3 channels are not voltage-dependent. (Gu et al. 2018; Köhler et al. 1996; Weisbrod, 2020) Calcium-induced activation of the SK3 channel will cause hyperpolarization of endothelial cells, resulting in hyperpolarization of the adjacent muscle cell, which is also known as an endothelium-derived hyperpolarizing factor (EDHF). This hyperpolarization of the muscle cells will then result in dilation in resistance arteries (Ledoux et al. 2006; Kohler et al. 2010). The level of SK3 channel expression in endothelial cells was found to be important for vascular tone and blood pressure in mice. (Taylor et al. 2003)
Literature for components:
- Endothelial hyperpolarization: PMID 16443824, 20349244
- KCNN3: PMID 26658685, 16443824, 20349244, 12805243, 20682843, 12659870
- ESR1: PMID 12659870
- SP1: PMID 20682843
- Apamin: PMID 20813245, 33329039
- SP3: PMID 20682843
- SK3 (KCNN3): PMID 29651007, 8781233, 33329039, 16443824, 20349244, 12805243
- Vascular dilation: PMID 16443824, 20349244
References:
- Pierce SL et al. (2010) SK3 channel expression during pregnancy is regulated through estrogen and Sp factor-mediated transcriptional control of the KCNN3 gene. Am J Physiol Endocrinol Metab. PMID 20682843
- Ledoux J et al. (2006) Calcium-activated potassium channels and the regulation of vascular tone. Physiology (Bethesda). PMID 16443824
- Morikawa H et al. (2010) Ethanol action on dopaminergic neurons in the ventral tegmental area: interaction with intrinsic ion channels and neurotransmitter inputs. Int Rev Neurobiol. PMID 20813245
- Sith Siramolpiwat et al. (2016) Idiopathic non-cirrhotic portal hypertension Journal of Rare Diseases Research & Treatment.
- Köhler M et al. (1996) Small-conductance, calcium-activated potassium channels from mammalian brain. Science. PMID 8781233
- Jacobson D et al. (2003) Determinants contributing to estrogen-regulated expression of SK3. Biochem Biophys Res Commun. PMID 12659870
- Schouten JN et al. (2015) Idiopathic non-cirrhotic portal hypertension: a review. Orphanet J Rare Dis. PMID 26025214
- Weisbrod D (2020) Small and Intermediate Calcium Activated Potassium Channels in the Heart: Role and Strategies in the Treatment of Cardiovascular Diseases. Front Physiol. PMID 33329039
- Köhler R et al. (2010) Endothelial dysfunction and blood pressure alterations in K+-channel transgenic mice. Pflugers Arch. PMID 20349244
- Gu M et al. (2018) Small-conductance Ca2+-activated K+channels: insights into their roles in cardiovascular disease. Exp Mol Med. PMID 29651007
- Griffon N et al. (2016) Searching for rare diseases in PubMed: a blind comparison of Orphanet expert query and query based on terminological knowledge. BMC Med Inform Decis Mak. PMID 27484923
- Koot BG et al. (2016) A de novo mutation in KCNN3 associated with autosomal dominant idiopathic non-cirrhotic portal hypertension. J Hepatol. PMID 26658685
- Lee H et al. (2016) Idiopathic Noncirrhotic Portal Hypertension: An Appraisal. J Pathol Transl Med. PMID 26563701
- Taylor MS et al. (2003) Altered expression of small-conductance Ca2+-activated K+ (SK3) channels modulates arterial tone and blood pressure. Circ Res. PMID 12805243
- Schouten JN et al. (2011) Idiopathic noncirrhotic portal hypertension. Hepatology. PMID 21574171
- Besmond C et al. (2018) Mutations in the novel gene FOPV are associated with familial autosomal dominant and non-familial obliterative portal venopathy. Liver Int. PMID 28792652